alpha-D-Man-(1->2)-alpha-D-Man-(1->2)-[alpha-D-Man-(1->3)-alpha-D-Man-(1->3)-alpha-D-Man-(1->2)-alpha-D-Man-(1->2)]n-alpha-D-Man-(1->3)-alpha-D-Man-(1->3)-alpha-D-Man-(1->3)-alpha-D-GlcNAc-diphospho-ditrans,octacis-undecaprenol
KEGG compound C20761

[Properties]
- Formula: C93H155NO37P2(C24H40O20)n

[Reactions]
- ATP + alpha-D-Man-(1->2)-alpha-D-Man-(1->2)-[alpha-D-Man-(1->3)-alpha-D-Man-(1->3)-alpha-D-Man-(1->2)-alpha-D-Man-(1->2)]n-alpha-D-Man-(1->3)-alpha-D-Man-(1->3)-alpha-D-Man-(1->3)-alpha-D-GlcNAc-diphospho-ditrans,octacis-undecaprenol <=> ADP + 3-O-Phospho-alpha-D-Man-(1->2)-alpha-D-Man-(1->2)-[alpha-D-Man-(1->3)-alpha-D-Man-(1->3)-alpha-D-Man-(1->2)-alpha-D-Man-(1->2)]n-alpha-D-Man-(1->3)-alpha-D-Man-(1->3)-alpha-D-Man-(1->3)-alpha-D-GlcNAc-diphospho-ditrans,octacis-undecaprenol (R10657, EC 2.7.1.181)
- 2 GDP-mannose + [alpha-D-Man-(1->3)-alpha-D-Man-(1->3)-alpha-D-Man-(1->2)-alpha-D-Man-(1->2)]n-alpha-D-Man-(1->3)-alpha-D-Man-(1->3)-alpha-D-Man-(1->3)-alpha-D-GlcNAc-diphospho-ditrans,octacis-undecaprenol <=> 2 GDP + alpha-D-Man-(1->2)-alpha-D-Man-(1->2)-[alpha-D-Man-(1->3)-alpha-D-Man-(1->3)-alpha-D-Man-(1->2)-alpha-D-Man-(1->2)]n-alpha-D-Man-(1->3)-alpha-D-Man-(1->3)-alpha-D-Man-(1->3)-alpha-D-GlcNAc-diphospho-ditrans,octacis-undecaprenol (R12525, EC 2.4.1.371)
- 2 GDP-mannose + alpha-D-Man-(1->2)-alpha-D-Man-(1->2)-[alpha-D-Man-(1->3)-alpha-D-Man-(1->3)-alpha-D-Man-(1->2)-alpha-D-Man-(1->2)]n-alpha-D-Man-(1->3)-alpha-D-Man-(1->3)-alpha-D-Man-(1->3)-alpha-D-GlcNAc-diphospho-ditrans,octacis-undecaprenol <=> 2 GDP + [alpha-D-Man-(1->3)-alpha-D-Man-(1->3)-alpha-D-Man-(1->2)-alpha-D-Man-(1->2)]n-alpha-D-Man-(1->3)-alpha-D-Man-(1->3)-alpha-D-Man-(1->3)-alpha-D-GlcNAc-diphospho-ditrans,octacis-undecaprenol (R12526, EC 2.4.1.371)

[Classification]
- Lipids > PR  Prenol lipids > PR03 Polyprenols > PR0303 Bactoprenol diphosphates

[Cross-references]
- PubChem: 254741229
